Curated chemical-gene interactions, Comparative Toxicogenomics Database
Organism: Rattus norvegicus

Effects on cell and tissue processes:
- the compound results in increased negative regulation of cell population proliferation, in Neuroglia, Cell Line, Tumor (PMID 32668280)

Compound: isosteviol (MeSH C515747)
